# 5-O-(4-coumaroyl)-D-quinate 3'-monooxygenase
EC 1.14.14.96
Class: Oxidoreductases > Acting on paired donors, with incorporation or reduction of molecular oxygen > With reduced flavin or flavoprotein as one donor, and incorporation of one atom of oxygen into the other donor
Systematic name: trans-5-O-(4-coumaroyl)-D-quinate,[reduced NADPH---hemoprotein reductase]:oxygen oxidoreductase (3'-hydroxylating)
Also called: 5-O-(4-coumaroyl)-D-quinate/shikimate 3'-hydroxylase; coumaroylquinate(coumaroylshikimate) 3'-monooxygenase; CYP98A3 (gene name)

## Reaction
- trans-5-O-(4-coumaroyl)-D-quinate + [reduced NADPH---hemoprotein reductase] + O2 = trans-5-O-caffeoyl-D-quinate + [oxidized NADPH---hemoprotein reductase] + H2O

## Reactions in KEGG
- 4-Coumaroylshikimate + [Reduced NADPH---hemoprotein reductase] + Oxygen <=> 5-O-Caffeoylshikimic acid + [Oxidized NADPH---hemoprotein reductase] + H2O (R06582)
- p-Coumaroyl quinic acid + [Reduced NADPH---hemoprotein reductase] + Oxygen <=> Chlorogenate + [Oxidized NADPH---hemoprotein reductase] + H2O (R04342)

## Substrates
- trans-5-O-(4-coumaroyl)-D-quinate; [reduced NADPH---hemoprotein reductase]; O2

## Products
- trans-5-O-caffeoyl-D-quinate; [oxidized NADPH---hemoprotein reductase]; H2O

## Pathways
- Phenylpropanoid biosynthesis (map00940)
- Flavonoid biosynthesis (map00941)
- Stilbenoid, diarylheptanoid and gingerol biosynthesis (map00945)
- Metabolic pathways (map01100)
- Biosynthesis of secondary metabolites (map01110)

## Comment
- A cytochrome P-450 (heme-thiolate) protein, found in plants. It also acts on trans-5-O-(4-coumaroyl)shikimate.

## Orthologs
- 5-O-(4-coumaroyl)-D-quinate 3'-monooxygenase (CYP98A, C3'H, K09754): Arabidopsis CYP98A3

## History
- EC 1.14.14.96 created 1990 as EC 1.14.13.36, transferred 2018 to EC 1.14.14.96

## References
- Kuhnl T et al. Chlorogenic acid biosynthesis: characterization of a light-induced microsomal 5-O-(4-coumaroyl)-D-quinate/shikimate 3'-hydroxylase from carrot (Daucus carota L.) cell suspension cultures. Arch Biochem Biophys 258:226-32 (1987) PMID:2821918
- Schoch G et al. CYP98A3 from Arabidopsis thaliana is a 3'-hydroxylase of phenolic esters, a missing link in the phenylpropanoid pathway. J Biol Chem 276:36566-74 (2001) PMID:11429408
- Franke R et al. The Arabidopsis REF8 gene encodes the 3-hydroxylase of phenylpropanoid metabolism. Plant J 30:33-45 (2002) PMID:11967091
- Matsuno M et al. Evolution of a novel phenolic pathway for pollen development. Science 325:1688-92 (2009) PMID:19779199
